nicotinate D-ribonucleoside ribohydrolase
KEGG reaction R10046

Equation
Nicotinate D-ribonucleoside + H2O <=> Nicotinate + D-Ribose

Compounds
* H2O (C00001, H2O)
* D-Ribose (C00121, C5H10O5)
* Nicotinate (C00253, C6H5NO2)
* Nicotinate D-ribonucleoside (C05841, C11H14NO6)

Substrate-product pairs
* Nicotinate / Nicotinate D-ribonucleoside (RC00033)
* D-Ribose / Nicotinate D-ribonucleoside (RC00485)

Pathways
* Nicotinate and nicotinamide metabolism (map00760)
* Metabolic pathways (map01100)

Enzymes
* uridine nucleosidase (EC 3.2.2.3)

Orthologs
* uridine nucleosidase (URH1, K01240): budding yeast URH1; Arabidopsis URH2, URH1

References
* Belenky P et al. Nicotinamide riboside and nicotinic acid riboside salvage in fungi and mammals. Quantitative basis for Urh1 and purine nucleoside phosphorylase function in NAD+  metabolism. J Biol Chem 284:158-64 (2009) PMID:19001417
